OTX2: innate immunity interactions
Curated in InnateDB. Organism: Homo sapiens.

- APP physically associates with OTX2 (physical association). protein array, PMID 21832049